# Piperocaine hydrochloride
KEGG drug D02455
Also called: Methycaine hydrochloride (TN)

Properties:
* Formula: C16H23NO2. HCl
* Exact mass: 297.1496
* Mol weight: 297.82

Efficacy:
* Anesthetic (local)

Cross-references:
* CAS: 533-28-8
* PubChem: 7849512
* LigandBox: D02455
